Pathway figure: Evasion and Interactions of the Humoral Innate Immune Response in Pathogen Invasion, Autoimmune Disease, and Cancer
Paper: Evasion and Interactions of the Humoral Innate Immune Response in Pathogen Invasion, Autoimmune Disease, and Cancer. Trisha A. Rettig, et al. Clin Immunol. ;160(2):244-254. PMC4581967, Figure 1
Automatic matches of the figure's words to Homo sapiens gene names (unchecked): MASP1, C4A, C5, C7, C6, CS

Caption: Upon recognition of a foreign or damage cell surface, one or more complement pathway is activated. The classical and lectin pathways differ in their initiation. The alternative pathway is distinct from the other two pathways but all three pathways converge toward the formation of a C5 convertase, which is necessary for the MAC formation. The indicate a cleavage. Ag, antigen; MAC, Membrane Attack Complex.
